MNXR102737: Phosphatidylinositol 4,5-bisphosphate phospholipase C (C18:1, C18:1)

Reaction: 1D-myo-inositol 1,4,5-trisphosphate (MNXM1103971) + Diacylglycerol (homo sapiens, C18:1, C18:1) (MNXM145896) = Phosphatidylinositol 4,5-bisphosphate (homo sapiens, C18:1, C18:1) (MNXM146604) + H2O (WATER)
Not balanced or not checked.
Compounds:
- 1D-myo-inositol 1,4,5-trisphosphate (MNXM1103971; chebi:203600), C6H9O15P3, charge -6, SMILES O=P([O-])([O-])O[C@@H]1[C@H](O)[C@H](O)[C@@H](OP(=O)([O-])[O-])[C@H](OP(=O)([O-])[O-])[C@H]1O
- Diacylglycerol (homo sapiens, C18:1, C18:1) (MNXM145896; biggM:dag_hs_18_1_18_1)
- Phosphatidylinositol 4,5-bisphosphate (homo sapiens, C18:1, C18:1) (MNXM146604; biggM:pail45p_hs_18_1_18_1)
- H2O (WATER; mnx:WATER), H2O, charge 0, SMILES [H]O[H]

The same reaction in each source database:
- BiGG PI45PLC_18_1_18_1 (Phosphatidylinositol 4,5-bisphosphate phospholipase C (C18:1, C18:1)): H+ + 1D myo Inositol 1 4 5 trisphosphate C6H9O15P3 + Diacylglycerol (homo sapiens, C18:1, C18:1) = H2O H2O + Phosphatidylinositol 4,5-bisphosphate (homo sapiens, C18:1, C18:1)
